A KEGG ortholog group

Functional classification:
* KEGG Orthology (KO) > Brite Hierarchies > Protein families: signaling and cellular processes > Transporters
* KEGG Orthology (KO) > Brite Hierarchies > Protein families: signaling and cellular processes > Antimicrobial resistance genes
* Transporters > Major facilitator superfamily (MFS) > Drug transporters > Drug:H+ antiporter-3 (12 spanner) (DHA3)
* Antimicrobial resistance genes > Gene variants > Macrolide resistance genes > Transporters

The ortholog described above: MFS transporter, DHA3 family, multidrug efflux protein
KEGG ortholog K18833
Symbol: cmr

Cross-references:
* COG: COG0477
* TC: 2.A.1.21.2

References:
* Jager W et al. A Corynebacterium glutamicum gene conferring multidrug resistance in the heterologous host Escherichia coli. J Bacteriol 179:2449-51 (1997) PMID:9079937
